A human disease entry

Genes:
  AR (amplification, mutation) (androgen receptor)
  CDKN1B (allelic loss) (cyclin dependent kinase inhibitor 1B)
  NKX3.1 (allelic loss) (decreased expression) (NK3 homeobox 1)
  PTEN (allelic loss) (phosphatase and tensin homolog)
  GSTP1 (hypermethylation) (glutathione S-transferase pi 1)
  TMPRSS2-ERG (translocation) (ETS transcription factor ERG)
  TMPRSS2-ETV1 (translocation) (ETS variant transcription factor 1)
  TMPRSS2-ETV4 (translocation) (ETS variant transcription factor 4)
  TMPRSS2-ETV5 (translocation) (ETS variant transcription factor 5)
  SLC45A3-ETV1 (translocation) (ETS variant transcription factor 1)
  SLC45A3-ELK4 (translocation) (ETS transcription factor ELK4)
  DDX5-ETV4 (translocation) (ETS variant transcription factor 4)
  MAD1L1 (somatic mutation) (mitotic arrest deficient 1 like 1)
  KLF6 (somatic mutation) (KLF transcription factor 6)
  MXI1 (somatic mutation) (MAX interactor 1, dimerization protein)
  ZFHX3 (somatic mutation) (zinc finger homeobox 3)

Networks:
  this disease (nt06272)
  Regulation of kinetochore-microtubule interactions (nt06515)

Drugs:
  Estradiol valerate
  Docetaxel
  Docetaxel
  Cabazitaxel acetonate
  Mitoxantrone hydrochloride
  Olaparib (BRCA mutated)
  Talazoparib tosylate (HRR gene mutated)
  Estramustine phosphate sodium
  Estramustine phosphate sodium hydrate
  Leuprolide acetate
  Leuprolide mesylate
  Goserelin acetate
  Triptorelin pamoate
  Histrelin acetate
  Flutamide
  Nilutamide
  Bicalutamide
  Enzalutamide
  Apalutamide
  Darolutamide
  Degarelix acetate
  Abiraterone acetate
  Relugolix
  Sipuleucel-T
  Radium Ra 223 dichloride
  Lutetium Lu 177 vipivotide tetraxetan (PSMA positive)
  Estrogens, esterified

This disease is Prostate cancer.
KEGG disease H00024
Category: Cancer

Prostate cancer constitutes a major health problem in Western countries. It is the most frequently diagnosed cancer among men and the second leading cause of male cancer deaths. The identification of key molecular alterations in prostate-cancer cells implicates carcinogen defenses (GSTP1), growth-factor-signaling pathways (NKX3.1, PTEN, and p27), and androgens (AR) as critical determinants of the phenotype of prostate-cancer cells. Glutathione S-transferases (GSTP1) are detoxifying enzymes. Cells of prostatic intraepithelial neoplasia, devoid of GSTP1, undergo genomic damage mediated by carcinogens. NKX3.1, PTEN, and p27 regulate the growth and survival of prostate cells in the normal prostate. Inadequate levels of PTEN and NKX3.1 lead to a reduction in p27 levels and to increased proliferation and decreased apoptosis. Androgen receptor (AR) is a transcription factor that is normally activated by its androgen ligand. During androgen withdrawal therapy, the AR signal transduction pathway also could be activated by amplification of the AR gene, by AR gene mutations, or by altered activity of AR coactivators. Through these mechanisms, tumor cells lead to the emergence of androgen-independent prostate cancer.

Disease pathway maps:
  Prostate cancer (hsa05215)

Subgroups:
  Hereditary prostate cancer

Classification:
  Human diseases in ICD-11 classification > 02 Neoplasms > Malignant neoplasms, except primary neoplasms of lymphoid, haematopoietic, central nervous system or related tissues > Malignant neoplasms, stated or presumed to be primary, of specified sites, except of lymphoid, haematopoietic, central nervous system or related tissues > Malignant neoplasms of male genital organs > 2C82  Malignant neoplasms of prostate
  Pathway-based classification of diseases > Cellular processes > nt06515  Regulation of kinetochore-microtubule interactions
  Tumor markers [br08442.html]
  Cancer-associated carbohydrates [br08441.html]

Cross-references:
  ICD-11: 2C82
  MeSH: D011471
  OMIM: 176807

References:
  Nelson WG et al. Prostate cancer. N Engl J Med 349:366-81 (2003) doi:10.1056/NEJMra021562
  De Marzo AM et al. Inflammation in prostate carcinogenesis. Nat Rev Cancer 7:256-69 (2007) doi:10.1038/nrc2090
  Abate-Shen C and Shen MM. Molecular genetics of prostate cancer. Genes Dev 14:2410-34 (2000) doi:10.1101/gad.819500
  Porkka KP and Visakorpi T. Molecular mechanisms of prostate cancer. Eur Urol 45:683-91 (2004) doi:10.1016/j.eururo.2004.01.012
  Brenner JC and Chinnaiyan AM. Translocations in epithelial cancers. Biochim Biophys Acta 1796:201-15 (2009) doi:10.1016/j.bbcan.2009.04.005
  Luch A. Nature and nurture - lessons from chemical carcinogenesis. Nat Rev Cancer 5:113-25 (2005) doi:10.1038/nrc1546
  Boffetta P et al. Cancer risk from occupational and environmental exposure to polycyclic aromatic hydrocarbons. Cancer Causes Control 8:444-72 (1997) PMID:9498904
  Tsukasaki K et al. Mutations in the mitotic check point gene, MAD1L1, in human cancers. Oncogene 20:3301-5 (2001) doi:10.1038/sj.onc.1204421
  Narla G et al. KLF6, a candidate tumor suppressor gene mutated in prostate cancer. Science 294:2563-6 (2001) doi:10.1126/science.1066326
  Eagle LR et al. Mutation of the MXI1 gene in prostate cancer. Nat Genet 9:249-55 (1995) PMID:7773287
  Sun X et al. Frequent somatic mutations of the transcription factor ATBF1 in human prostate cancer. Nat Genet 37:407-12 (2005) doi:10.1038/ng1528
